Pathway figure: Regulation of apoptosis by several pathways
Paper: miRNAs in breast cancer tumorigenesis (Review). ZHONG JU ZHANG, et al. Oncol Rep. 2012 Apr;27(4):903-910. PMC3583555, Figure 2
Text mining of the figure suggests these Homo sapiens genes: RTKN, ITGB3, BAX

Caption: Regulation of apoptosis by several pathways. When pro-apoptotic members of the Bcl-2 family, such as Bax and Bak, are activated by some pathway, mitochondria release cytochrome c. Cytochrome c in turn associates with Apaf-1 and then caspase to trigger apoptossis. Anti-apoptotic members, such as Bcl-2 and Bcl-xL, will keep cytochrome c in the mitochondria inhibiting the apoptotic pathway. The Ubc9/ITGB3 pathway activates apoptossis in a mitochondria-independent manner.
